A biosynthetic gene cluster
Organism: Sphaerospermopsis torques-reginae ITEP-024 (NCBI taxon 984208)
Biosynthetic class: other
Locus: CP080598.1, positions 3534866-3547437. Evidence linking the locus to the compound: Enzymatic assays; Gene expression correlated with compound production
Annotation: completeness unknown, quality questionable, entry retired (Duplicate of BGC0002148).

References: PMID 35583956

This cluster makes guanitoxin (MIBiG BGC0002717).

Compounds
- guanitoxin

See also: BGC0002148